Oxygen metabolic process enabled by cln5 Drer
GO-CAM causal activity model. Organism: Danio rerio.
Gene products: cln5

Activities:
1. activity of cln5 [mutant phenotype: PMID 35681535]
   is causally upstream of or within aerobic respiration [mutant phenotype: PMID 35681535]

2. activity of cln5 [mutant phenotype: PMID 35681535]
   is causally upstream of or within oxygen metabolic process [mutant phenotype: PMID 35681535]

3. activity of cln5 [mutant phenotype: PMID 35681535]
   is causally upstream of or within swimming behavior [mutant phenotype: PMID 35681535]